Pyridoxal 5'-phosphate synthase subunit PdxT (gene PDXT, UniProt Q4JVD5, HMDBP13270); also called Pdx2, Pyridoxal 5'-phosphate synthase glutaminase subunit

Organism: Corynebacterium jeikeium K411
EC: 4.3.3.6, 3.5.1.2
Specific function: Catalyzes the hydrolysis of glutamine to glutamate and ammonia as part of the biosynthesis of pyridoxal 5'-phosphate. The resulting ammonia molecule is channeled to the active site of PdxS.
Domains: SNO (PF01174)

Pathways
Biosynthesis of cofactors (map01240); pyridoxal 5'-phosphate biosynthesis; Vitamin B6 metabolism (map00750)

Gene Ontology
Biological process: glutamine catabolic process; pyridoxal phosphate biosynthetic process
Molecular function: glutaminase activity; pyridoxal 5'-phosphate synthase (glutamine hydrolysing) activity

References
PMID 15968079